Reaction: lycopene hydro-lyase (1-hydroxy-1,2-dihydrolycopene-forming)
KEGG reaction R07543

Equation:
Chlorobactene + H2O <=> Hydroxychlorobactene

Compounds:
H2O (C00001, H2O)
Chlorobactene (C15908, C40H52)
Hydroxychlorobactene (C15911, C40H54O)

Substrate-product pairs:
Chlorobactene / Hydroxychlorobactene (RC00966)

Pathways:
Carotenoid biosynthesis (map00906)
Biosynthesis of secondary metabolites (map01110)

Enzymes:
carotenoid 1,2-hydratase (EC 4.2.1.131)

Orthologs:
carotenoid 1,2-hydratase (crtC, K09844)

Comment:
hydroxyneurosporene dehydrogenase(crtC)
